COS3 (SGD:S000004601)
Organism: Saccharomyces cerevisiae S288C
Type: Gene Ontology causal activity model

Annotated activities:
- COS3 acts in protein transport to vacuole involved in ubiquitin-dependent protein catabolic process via the multivesicular body sorting pathway [PMID 25942624]
- COS3 acts in intracellular sodium ion homeostasis [PMID 14718542]
- COS3 has no recorded molecular function [GO_REF:0000015]
Other statements:
- COS3 (located in endosome) [PMID 25942624]
- COS3 (located in fungal-type vacuole) [PMID 26928762]
- COS3 (located in plasma membrane) [PMID 14718542]